MNXR163395: alditol:oxygen oxidoreductase

Reaction: H2O2 (MNXM732620) + Aldose (MNXM733552) = O2 (MNXM735438) + Alditol (MNXM740826)
Not balanced or not checked.
EC numbers: 1.1.3.41 (alditol oxidase)

The same reaction in each source database:
- KEGG R11618 (alditol:oxygen oxidoreductase): Alditol + Oxygen <=> Aldose + Hydrogen peroxide
